MNXR205576: reaction in the MetaNetX namespace

Reaction: PMF [side 1] + (2R)-5-[(2R)-6-hydroxy-2,7,8-trimethyl-3,4-dihydro-2H-chromen-2-yl]-2-methylpentanoic acid [side 1] = PMF [side 2] + (2R)-5-[(2R)-6-hydroxy-2,7,8-trimethyl-3,4-dihydro-2H-chromen-2-yl]-2-methylpentanoic acid [side 2]
Mass and charge balanced. Transport between compartments.
Compounds:
- PMF (MNXM01; mnx:PMF), H, charge 1, SMILES [H+]
- (2R)-5-[(2R)-6-hydroxy-2,7,8-trimethyl-3,4-dihydro-2H-chromen-2-yl]-2-methylpentanoic acid (MNXM745623; chebi:138782), C18H26O4, charge 0, SMILES CC1=C(C)C2=C(C=C1O)CC[C@@](C)(CCC[C@@H](C)C(=O)O)O2

The same reaction in each source database:
- VMH HMR_6455: h [mitochondrion] + 5-Carboxy-gamma-chromanol [mitochondrion] => h [cytosol] + 5-Carboxy-gamma-chromanol [cytosol]
